NEFH
Type: protein
Organism: Homo sapiens
Identifier: P12036
Protein name: Neurofilament heavy polypeptide

Curated causal relations that act on it:
- MAPK1 (Mitogen-activated protein kinase 1) up-regulates the activity of NEFH by phosphorylation at Ser518 (SPEKEAKsPVKEEAK), Ser532 (KSPAEAKsPEKEEAK), Ser526 (PVKEEAKsPAEAKSP).
  Evidence (PMID 9592082; Rattus norvegicus, neuron): The fraction containing Erk2, as well as bacterially expressed Erk1 and Erk2, phosphorylated all types of KSP motifs in peptides (KSPXK, KSPXXK, KSPXXXK, and KSPXXXXK) derived from NF-M and NF-H. They also phosphorylated an expressed 24 KSPXXXK repeat NF-H polypeptide, an expressed NF-H as well as dephosphorylated native rat NF-H, and NF-M proteins with accompanying decreases in their respective electrophoretic mobilities.  Our data on primary hippocampal cells also showed an inhibition of neurite outgrowth by the drug that was accompanied by inhibition of MAP, NF-H, and NF-M phosphorylation.
- GSK3A (Glycogen synthase kinase-3 alpha) down-regulates the activity of NEFH by phosphorylation.
  Evidence (PMID 8627328; Homo sapiens): Our results demonstrate that whereas GSK-3 alpha, GSK-3 beta, and cdk-5 will all phosphorylate NF-H, they generate different antibody reactivity profiles.
- GSK3B (Glycogen synthase kinase-3 beta) down-regulates NEFH by phosphorylation at Ser503 (GGEEETKsPPAEEAA).
  Evidence (PMID 12130654; Homo sapiens): Gsk3beta was shown to phosphorylate at ser-493 in vitro by phosphopeptide mapping and site-directed mutagenesis, and in vivo in hek293 cells. The role of ser-493 phosphorylation is also a question to be addressed in the future. Because the e-segment appears to be involved in filament formation (27, 42), phosphorylation in that region may also play a regulatory role in filament formation. Secondary structure prediction suggests that phosphorylation of ser-493 in combination with following the pro residue interrupts _-helix of the e-segment